Organism: Staphylococcus aureus (strain MSSA476)

Sub-pathway: L-glutamate from L-proline
Step 2 of 2: 1-pyrroline-5-carboxylate dehydrogenase, gene rocA (SAS2440), UniProt Q6G6C0, EC 1.2.1.88
  L-glutamate 5-semialdehyde + NAD(+) + H2O = L-glutamate + NADH + 2 H(+) [RHEA:30235]
  Function: Oxidizes L-glutamate 5-semialdehyde (the open-chain tautomer of 1-pyrroline-5-carboxylate/P5C) to L-glutamate in the second step of proline degradation.
  Evidence for the pathway: by sequence model

Pathway: L-proline degradation into L-glutamate (amino-acid degradation) in Staphylococcus aureus (strain MSSA476).
